Reaction: NADH (MNXM10) + 2 an oxidized b-type cytochrome (MNXM726594) = 2 a reduced b-type cytochrome (MNXM726611) + NAD(+) (MNXM8)
Not balanced or not checked.

The same reaction in each source database:
- MetaCyc: 2 a ferricytochrome b5 + NADH => 2 a ferrocytochrome b5 + NAD+ + H+

Names: cytochrome-b5 reductase
EC numbers: 1.6.2.2 (cytochrome-b5 reductase)
Source identifiers: MetaCyc CYTOCHROME-B5-REDUCTASE-RXN
MetaNetX MNXR146848
